Pathway figure: Transcript‐level regulation of OGT expression
Paper: Transcript‐Level Modulation of O‐GlcNAc Transferase for Aging‐Related Neurodegenerative Diseases. Florian Malard, et al. Chembiochem. 2026 Feb 02;27(2). PMC12864184, F3

Caption: Transcript‐level regulation of OGT expression. (A) The OGT pre‐mRNA contains a detained intron (DI‐1, DI‐2)/decoy exon (DE) system within intron 4 that is responsible for nuclear retention of the transcript [9, 10]. Under high O‐GlcNAc levels, SFSWAP represses splicing of intron 4 in OGT pre‐mRNA through an ISS located downstream of the DE. In these conditions, residual splicing favors inclusion of the DE, leading to mRNA degradation via the NMD pathway and providing an additional regulatory layer. Under low O‐GlcNAc conditions, downregulation of SFSWAP promotes productive splicing of intron 4 and expression of functional OGT. (B) When OGT expression is repressed due to dysregulated O‐GlcNAc cycling, the negative feedback mechanism can be overridden by using a well‐designed ASO to mask the ISS sequence responsible for SFSWAP‐dependent repression of OGT pre‐mRNA splicing. This intervention restores OGT expression and increases O‐GlcNAc levels. (C) If SFSWAP binds directly to the ISS on OGT pre‐mRNA or indirectly through a protein partner, a selective SFSWAP degrader could be designed using an RNA or peptide moiety coupled with an E3 ligase recruitment warhead. This strategy would promote productive splicing of OGT pre‐mRNA and restore O‐GlcNAc levels
